Automatic matches of the figure's words to Homo sapiens gene names (unchecked): ILK, CTNNB1, LRP6, LRP5, GSK3B, ECT, APC

Caption: A simplified schematic shows the major intracellular signal transduction pathways that regulate the epithelial-to-mesenchymal transition (EMT) process in fibrotic kidneys. EMT is a complex biological process through the TGF-β1, integrin/ILK or wnt/β-catenin signaling pathway. These pathways are intricately interconnected and converged by activation of β-catenin. TGF-β1 is a chief inducer of the EMT process, and p-Smad2/3, p38 MAPK and ILK function as mediators of the TGF-β1 signaling pathway. (TGF-β1, transforming growth factor-β1; p-Smad2/3, phosphorylated-Smad2/3; MAPK, mitogen-activated protein kinase; GSK-3β, glycogen synthase kinase-3β; ILK, integrin-linked kinase; Fzd, frizzled receptors; LRP 5/6, low density lipoprotein receptor-related protein 5/6; Dvl, Disheveled; APC, adenomatosis polyposis coli; TCF/LEF-1 complex, T cell factor/lymphoid enhancer-binding factor-1 complex).
Paper: The differential expression of TGF-β1, ILK and wnt signaling inducing epithelial to mesenchymal transition in human renal fibrogenesis: an immunohistochemical study. Min-Kyung Kim, et al. Int J Clin Exp Pathol. 2013;6(9):1747-1758. PMC3759481, F1
Pathway figure: Simplified schematic shows the major intracellular signal transduction pathways that regulate the epithelial-to-mesenchymal transition (EMT) process in fibrotic kidneys
